Heart development enabled by cfdp1 Drer
GO-CAM causal activity model. Organism: Danio rerio.

Activities:
1. activity of cfdp1 [mutant phenotype: PMID 37566073]
   is causally upstream of or within heart development [mutant phenotype: PMID 37566073]
Other statements:
- cfdp1
- heart development
- molecular_function

Gene products: cfdp1